Reaction: S-adenosyl-L-homocysteine + H(+) + N-Acetylpuromycin = S-adenosyl-L-methionine + N-Acetyl-O-demethylpuromycin
Mass and charge balanced.

The same reaction in each source database:
- KEGG: N-Acetyl-O-demethylpuromycin + S-Adenosyl-L-methionine <=> N-Acetylpuromycin + S-Adenosyl-L-homocysteine
- MetaCyc: S-adenosyl-L-methionine + N-acetyl-O-demethylpuromycin => H+ + N-acetylpuromycin + S-adenosyl-L-homocysteine
- ModelSEED: S-Adenosyl-L-methionine + N-Acetyl-O-demethylpuromycin = S-Adenosyl-homocysteine + H+ + N-Acetylpuromycin

Names: R05676; O-demethylpuromycin O-methyltransferase
EC numbers: 2.1.1.38 (O-demethylpuromycin O-methyltransferase)
Source identifiers: KEGG R05676, MetaCyc RXN-9452, ModelSEED rxn03946
MetaNetX MNXR109756
